A compound

## Properties
  Formula: C21H26N2O3
  Exact mass: 354.1943
  Mol weight: 354.44

## Reactions
  this compound + Acetyl-CoA <=> Stemmadenine acetate + CoA (R13343, EC 2.3.1.323)
  this compound + NADP+ <=> 17-Dehydrostemmadenine + NADPH + H+ (R13349, EC 1.1.1.439)

## Pathways
  Indole alkaloid biosynthesis (map00901)
  Biosynthesis of alkaloids derived from shikimate pathway (map01063)
  Metabolic pathways (map01100)
  Biosynthesis of secondary metabolites (map01110)

## Modules
  Vinblastine biosynthesis, geissoschizine => vinblastine (M00965)

## Classification
  Phytochemical compounds > Alkaloids > Alkaloids derived from tryptophan and anthranilic acid > Indole alkaloids

Name of this compound: Stemmadenine
KEGG compound C11691

## Cross-references
  CAS: 10012-73-4
  PubChem: 13856
  KNApSAcK: C00026041
  NIKKAJI: J15.606J
